steryl-beta-glucosidase
Rhea reaction RHEA:62020

Enzyme classification: EC 3.2.1.104, steryl-beta-glucosidase
Equation: sitosteryl 3-beta-D-glucoside + H2O = sitosterol + D-glucose
Left side:
- sitosteryl 3-beta-D-glucoside [daucosterol]: CHEBI:67554; formula C35H60O6, charge 0; SMILES CC[C@H](CC[C@@H](C)[C@H]1CC[C@H]2[C@@H]3CC=C4C[C@@H](O[C@@H]5O[C@H](CO)[C@@H](O)[C@H](O)[C@H]5O)CC[C@]4(C)[C@H]3CC[C@]12C)C(C)C
- H2O [water]: CHEBI:15377; formula H2O, charge 0; SMILES O
Right side:
- sitosterol: CHEBI:27693; formula C29H50O, charge 0; SMILES CC[C@H](CC[C@@H](C)[C@H]1CC[C@H]2[C@@H]3CC=C4C[C@@H](O)CC[C@]4(C)[C@H]3CC[C@]12C)C(C)C
- D-glucose [D-glucopyranose]: CHEBI:4167; formula C6H12O6, charge 0; SMILES OC[C@H]1OC(O)[C@H](O)[C@@H](O)[C@@H]1O
Reaction SMILES (left to right): [H][C@@]12C/C=C3/C[C@@H](O[C@@H]4O[C@H](CO)[C@@H](O)[C@H](O)[C@H]4O)CC[C@]3(C)[C@@]1([H])CC[C@@]1(C)[C@@]2([H])CC[C@]1([H])[C@H](C)CC[C@@H](CC)C(C)C.[H]O[H]>>[H][C@@]12C/C=C3/C[C@@H](O)CC[C@]3(C)[C@@]1([H])CC[C@@]1(C)[C@@]2([H])CC[C@]1([H])[C@H](C)CC[C@@H](CC)C(C)C.OC[C@H]1OC(O)[C@H](O)[C@@H](O)[C@@H]1O
Status: approved, chemically balanced.

Literature: PMID:24265025, PMID:29468428
